Possible Homo sapiens genes, matched automatically to the figure's text: NLRP3, GSDMD, GSDME, IL1B, TAM, RAC1, HMGB1
Possible Mus musculus genes, matched automatically to the figure's text: Nlrp3, Gsdmd, Gsdme, Rac1, Hmgb1

Caption: Active inflammasomes lead to the cleavage and activation of caspase-1. The activated caspase-1 cleaves Gasdermin D (GSDMD). The N-fragment of GSDMD form cell membrane pores resulting in pyroptosis. Activated caspase-1 also promotes the maturation and secretion of interleukins IL-1β and IL-18. When pathogen-derived lipopolysaccharide (LPS) binds to the precursor of caspase-4/5, it can also cause GSDMD cleavage and induction of pyroptosis. Another way to activate pyroptosis is caspase-3/Gasdermin E (GSDME) pathway. Caspase-3 can also be activated by mitochondrial outer membrane permeabilization (MOMP) and death receptor pathways. The activated caspase-3 then cleaves GSDME and produces GSDME N-fragments, The N-fragment of GSDME form cell membrane pores resulting in pyroptosis. Pyroptosis results in membrane rupture and the release of DAMPs that are detected by phagocyte receptors, such as TIM 4 (T cell immunoglobulin mucin receptor 4), BAI 1 (brain-specific angiogenesis inhibitor 1), stabilin-2 and TAM (Tryo3-Axl-Mer receptor). DAMPs recognition leads to the production of pro-inflammatory interleukins (e.g. IL-1, IL-6) and IL-12, which activates NK cells and induces the differentiation of naive CD4 T cells. The pyroptotic signalling pathways are significantly influenced by HPV infection and by the genetic background of HNSCC. Green bubbles indicate activation and pink inhibition of the process.
Paper: Cell death in head and neck cancer pathogenesis and treatment. Martina Raudenská, et al. Cell Death Dis. 2021 Feb;12(2):192. PMC7893032, F2
Pathway figure: Cell death in head and neck cancer pathogenesis and treatment
